Particulate Matter
Macaca mulatta, Comparative Toxicogenomics Database, MeSH D052638

Interactions in context:
- [Air Pollutants results in increased abundance of Particulate Matter] which results in decreased expression of ATP5PD mRNA (PMID 38130933)
- [Air Pollutants results in increased abundance of Particulate Matter] which results in increased expression of BAX mRNA (PMID 38130933)
- [Air Pollutants results in increased abundance of Particulate Matter] which results in increased expression of CASP3 mRNA (PMID 38130933)
- [Air Pollutants results in increased abundance of Particulate Matter] which results in increased expression of CAT mRNA (PMID 38130933)
- [Air Pollutants results in increased abundance of Particulate Matter] which results in decreased expression of CTSB protein (PMID 38130933)
- [Air Pollutants results in increased abundance of Particulate Matter] which results in increased expression of CYCS mRNA (PMID 38130933)
- [Air Pollutants results in increased abundance of Particulate Matter] which results in increased expression of GPX1 mRNA (PMID 38130933)
- [Air Pollutants results in increased abundance of Particulate Matter] which results in increased expression of GPX3 mRNA (PMID 38130933)
- [Air Pollutants results in increased abundance of Particulate Matter] which results in decreased expression of NDUFA1 mRNA (PMID 38130933)
- [Air Pollutants results in increased abundance of Particulate Matter] which results in decreased expression of NDUFA2 mRNA (PMID 38130933)
- [Air Pollutants results in increased abundance of Particulate Matter] which results in decreased expression of NDUFC2 mRNA (PMID 38130933)
- [Air Pollutants results in increased abundance of Particulate Matter] which results in decreased expression of NDUFS4 mRNA (PMID 38130933)
- [Air Pollutants results in increased abundance of Particulate Matter] which results in increased expression of TP53 mRNA (PMID 38130933)

Effects on cell and tissue processes:
- [Air Pollutants results in increased abundance of Particulate Matter] which results in increased apoptotic process, in Fibroblasts, Cells, Cultured (PMID 38130933)
- [Air Pollutants results in increased abundance of Particulate Matter] which results in decreased cellular metabolic process, in Fibroblasts, Cells, Cultured (PMID 38130933)
- [Air Pollutants results in increased abundance of Particulate Matter] which results in increased detection of oxidative stress, in Fibroblasts, Cells, Cultured (PMID 38130933)
- [[Air Pollutants results in increased abundance of Particulate Matter] which results in increased detection of oxidative stress] which results in increased abundance of Reactive Oxygen Species, in Fibroblasts, Cells, Cultured (PMID 38130933)
- [Air Pollutants results in increased abundance of Particulate Matter] which affects glutathione metabolic process, in Fibroblasts, Cells, Cultured (PMID 38130933)
- [[Air Pollutants results in increased abundance of Particulate Matter] which affects glutathione metabolic process] which results in decreased abundance of Glutathione, in Fibroblasts, Cells, Cultured (PMID 38130933)
- [Air Pollutants results in increased abundance of Particulate Matter] which affects regulation of mitochondrial membrane potential, in Fibroblasts, Cells, Cultured, Mitochondria (PMID 38130933)
